Ligand: bisphenol A
Type: synthetic organic

Targets:
1. Androgen receptor [AR] (antagonist; pIC50 5.2; human; PMID 23768907)
2. Estrogen receptor-β [ESR2] (agonist, partial agonist; pEC50 6.0; human; PMID 23768907)